Butaclamol
Rattus norvegicus, Comparative Toxicogenomics Database, MeSH D002069

Butaclamol binds to protein:
- Drd2 (PMID 18457824)

Effects on cell and tissue processes:
- Butaclamol inhibits the reaction [Dopamine results in increased glycosylation], in Hippocampus (PMID 6148936)
